AMP biosynthesis via de novo pathway in Cupriavidus pinatubonensis (strain JMP 134 / LMG 1197) (Cupriavidus necator (strain JMP 134))

Class: Purine metabolism

Sub-pathway: AMP from IMP
Step 1 of 2: Adenylosuccinate synthetase 1, gene purA1 (Reut_A2076), UniProt Q46ZJ3, EC 6.3.4.4
  IMP + L-aspartate + GTP = N(6)-(1,2-dicarboxyethyl)-AMP + GDP + phosphate + 2 H(+) [RHEA:15753]
  Cofactors: Mg(2+)
  Location: Cytoplasm
  Function: Plays an important role in the de novo pathway of purine nucleotide biosynthesis. Catalyzes the first committed step in the biosynthesis of AMP from IMP.
  Evidence for the pathway: by sequence model
Step 1 of 2: Adenylosuccinate synthetase 2, gene purA2 (Reut_B5180), UniProt Q46QQ8, EC 6.3.4.4
  IMP + L-aspartate + GTP = N(6)-(1,2-dicarboxyethyl)-AMP + GDP + phosphate + 2 H(+) [RHEA:15753]
  Cofactors: Mg(2+)
  Location: Cytoplasm
  Function: Plays an important role in the de novo pathway of purine nucleotide biosynthesis. Catalyzes the first committed step in the biosynthesis of AMP from IMP.
  Evidence for the pathway: by sequence model
